Ortholog: pathogenesis-related genes transcriptional activator PTI6
KEGG ortholog K13434
Symbol: PTI6

## Pathways
Plant-pathogen interaction (map04626)

## Functional classification
KEGG Orthology (KO) > Brite Hierarchies > Protein families: genetic information processing > Transcription factors
Transcription factors > Eukaryotic type > Other transcription factors > AP2/ERF

## References
Zhou J et al. The Pto kinase conferring resistance to tomato bacterial speck disease interacts with proteins that bind a cis-element of pathogenesis-related genes. EMBO J 16:3207-18 (1997) PMID:9214637
Gu YQ et al. Tomato transcription factors pti4, pti5, and pti6 activate defense responses when expressed in Arabidopsis. Plant Cell 14:817-31 (2002) PMID:11971137
